Organism: Homo sapiens

Ligands in cell-cell communication lists:
1. FCER2 (Low affinity immunoglobulin epsilon Fc receptor): listed by CellChatDB (via LIANA), CellChatDB v2, CellPhoneDB (via LIANA), CellPhoneDB v5, Cellinker (via LIANA), ConnectomeDB2025, ICELLNET v2, LIANA consensus, LRdb, NicheNet v2, OmniPath ligrecextra, connectomeDB2020; CD23 signalling; cell-cell contact; Signaling by FC receptor; receptor-receptor; Innate immune: Complement; plasma membrane ligand; PMID 16785534, 16172256, 7515913, 8766552
2. C3 (Complement C3): listed by CellChatDB (via LIANA), CellChatDB v2, CellTalkDB, Cellinker (via LIANA), ConnectomeDB2025, ICELLNET (via LIANA), ICELLNET v2, LIANA consensus, NicheNet v2, connectomeDB2020; COMPLEMENT signalling; secreted signaling; Innate immune: Complement; secreted ligand; PMID 16234578, 6230668, 17434528, 30566277, 19164292
3. IFNA1 (Interferon alpha-1): listed by CellPhoneDB (via LIANA), CellTalkDB, Cellinker (via LIANA), ConnectomeDB2025, LIANA consensus, Qiao 2014; PMID 16785534
4. C4A (Complement C4-A): listed by CellChatDB (via LIANA), CellChatDB v2, Cellinker (via LIANA), LIANA consensus, NicheNet v2; COMPLEMENT signalling; secreted signaling; PMID 16234578
5. IFNA2 (Interferon alpha-2): listed by Cellinker (via LIANA), ConnectomeDB2025, LIANA consensus, NicheNet v2; PMID 16785534
6. HLA-DRA (HLA class II histocompatibility antigen, DR alpha chain): listed by Cellinker (via LIANA), NicheNet v2
7. HLA-DRB1 (HLA class II histocompatibility antigen, DRB1 beta chain): listed by Cellinker (via LIANA), NicheNet v2
8. IFNA13 (Interferon alpha-13): listed by NicheNet v2

Receptor: CR2
Protein name: Complement receptor type 2